Automatic matches of the figure's words to Homo sapiens gene names (unchecked): CASP3, BID, HLA-B, HLA-C, ICAM2, MICB, MICA, CD48, FAS, MAL, SYK, LAT, GRB2, BAS, CA1, PCLO, RAE1, TNF

Caption: Pathway of Natural killer cell mediated cytotoxicity. The Hub gene (CD48, TYROBP, RAC2) is highlighted by a subscript red segment
Paper: Comprehensive analysis of miRNA–mRNA regulatory network and potential drugs in chronic chagasic cardiomyopathy across human and mouse. Jiahe Wu, et al. BMC Med Genomics. 2021;14:283. PMC8628461, F5
Pathway figure: Comprehensive analysis of miRNA–mRNA regulatory network and potential drugs in chronic chagasic cardiomyopathy across human and mouse
